STUB1: innate immunity interactions
Curated in InnateDB. Organism: Homo sapiens.

STUB1 interacts with UBE2N (physical association). affinity chromatography technology, PMID 18678647; anti tag coimmunoprecipitation, epithelial cell, cervical cancer cell line, PMID 24145445; affinity chromatography technology, PMID 24023840; affinity chromatography technology, PMID 25036637